CHKB (Homo sapiens): relations recorded in Recon X
These relations were computed from reaction records, so a cited paper may support only one of the underlying steps.

CHKB catalyses a step that follows the step catalysed by CHAT [PMID 10861222]; PLD2 [PMID 8530346, 9140189, 9395408, 9582313, 9761774, 9973503 and 5 more]; PNP [PMID 6087295, 9305963, 15748706]; PTDSS1 [PMID 9642289, 17007874, 19014349, 19915674]; SLC22A2 [PMID 12883891]; SLC22A5 [PMID 12883891]; SLC5A7 [PMID 11027560, 11068039, 12675135, 17007874, 19915674].
CHKB catalyses a step that precedes the step catalysed by CYP27A1 [PMID 2403362]; GUK1 [PMID 15748706]; PCYT1A [PMID 7918629, 9593753, 17007874, 19915674]; PCYT1B [PMID 9593753, 17007874, 19915674].
CHKB controls consumption of 2'-deoxyguanosine [PMID 15748706]; choline [PMID 17007874, 19915674].
CHKB controls production of 2'-deoxyguanosine 5'-monophosphate(2-) [PMID 15748706]; choline phosphate(1-).